Category: Simple Endometrial Hyperplasia
Organism: Homo sapiens
Source: DisGeNet, disease

Members (5):
- CDKN1C, CELSR2, CSRP1, DDX1, PTEN